Organism: Bacillus licheniformis (strain ATCC 14580 / DSM 13 / JCM 2505 / CCUG 7422 / NBRC 12200 / NCIMB 9375 / NCTC 10341 / NRRL NRS-1264 / Gibson 46)

Sub-pathway: 7,8-dihydroneopterin triphosphate from GTP
Step 1 of 1: GTP cyclohydrolase FolE2, gene folE2 (BLi00762), UniProt Q65ML7, EC 3.5.4.16
  GTP + H2O = 7,8-dihydroneopterin 3'-triphosphate + formate + H(+) [RHEA:17473]
  Function: Converts GTP to 7,8-dihydroneopterin triphosphate.
  Evidence for the pathway: by sequence model

Pathway: 7,8-dihydroneopterin triphosphate biosynthesis (cofactor biosynthesis) in Bacillus licheniformis (strain ATCC 14580 / DSM 13 / JCM 2505 / CCUG 7422 / NBRC 12200 / NCIMB 9375 / NCTC 10341 / NRRL NRS-1264 / Gibson 46).
